Ortholog: copper resistance protein D
KEGG ortholog K07245
Symbol: pcoD

Functional classification:
KEGG Orthology (KO) > Brite Hierarchies > Protein families: signaling and cellular processes > Transporters
Transporters > Other transporters > Others

Genes in model organisms:
Escherichia coli K-12 MG1655: yebZ

Cross-references:
COG: COG1276
TC: 9.B.62.1

References:
Agga GE et al. Effects of chlortetracycline and copper supplementation on antimicrobial resistance of fecal Escherichia coli from weaned pigs. Prev Vet Med 114:231-46 (2014) doi:10.1016/j.prevetmed.2014.02.010
